5'-Phosphonucleoside 3'-diphosphate (cpd02634) in ModelSEED biochemistry

formula C5H7O12P3R2, charge -4, mass 371.0; SMILES *[C@@H]1[C@H](OP(=O)([O-])OP(=O)([O-])O)[C@@H](COP(=O)([O-])[O-])O[C@H]1*

Synonyms: a 5'-phosphonucleoside 3'-diphosphate

KEGG C04292; MetaCyc 5-PHOSPHONUCLEOSIDE-3-DIPHOSPHATE; ChEBI 144554

Formed in:
- ATP + Nucleoside 5'-phosphate <=> AMP + H+ + 5'-Phosphonucleoside 3'-diphosphate (rxn02333, EC 2.7.6.4)
- ATP + Nucleoside-Monophosphates <=> AMP + 5'-Phosphonucleoside 3'-diphosphate (rxn20468, EC 2.7.6.4)
- ATP + a nucleoside 5'-phosphate <=> AMP + 5'-Phosphonucleoside 3'-diphosphate (rxn48777)